Regulon: NtrC regulon
Organism: Roseobacter sp. MED193
Source: RegPrecise 3
Regulator type: Transcription factor
Regulation mode: activator (repressor)
Size: 32 genes in 8 operons
Method: comparative genomics reconstruction; positions are relative to the first gene's start codon
Biological process: Nitrogen assimilation
Effector: Phosphorylated NtrB, signal histidine kinase
Regulator family: Fis
Regulator locus tag: MED193_04611
Regulog: NtrC - Rhodobacterales

Regulated operons:
Operon amtB2
  Site: CGCCTATTCTTTAATCA at -130 (score 4.2)
  amtB2 (MED193_04641): Ammonium transporter
Operon nrtA-nrtB-nrtC-nasD-nasE-nasA-COG0547-cysG
  Site: TGCCCAAAAACTAGGCG at -232 (score 4.5)
  nrtA (MED193_14842): Nitrate ABC transporter, substrate-binding component
  nrtB (MED193_14837): Nitrate ABC transporter, permease component
  nrtC (MED193_14832): Nitrate ABC transporter, ATP-binding component
  nasD (MED193_14827): Nitrite reductase, large subunit (EC 1.7.1.4)
  nasE (MED193_14822): Nitrite reductase, small subunit (EC 1.7.1.4)
  nasA (MED193_14817): Assimilatory nitrate reductase large subunit (EC:1.7.99.4)
  COG0547 (MED193_14812): Glycosyl transferase, family 3
  cysG (MED193_14807): Uroporphyrinogen-III methyltransferase (EC 2.1.1.107)
Operon urtA-urtB-urtB-urtD-urtE
  Site: TGCGTAACTTTTGGGCA at -201 (score 4.2)
  urtA (MED193_07963): Urea ABC transporter, substrate-binding component
  urtB (MED193_07958): Urea ABC transporter, permease component 1
  urtB (MED193_07953): Urea ABC transporter, permease component 2
  urtD (MED193_07948): Urea ABC transporter, ATP-binding component 1
  urtE (MED193_07943): Urea ABC transporter, ATP-binding component 1
Operon glnB-glnA
  Sites: CGCCTATTTTTAATGCA at -145 (score 4.2); TGCCTACTTATTAATCA at -125 (score 4.4)
  glnB (MED193_05036): Nitrogen regulatory protein P-II
  glnA (MED193_05041): Glutamine synthetase type I (EC 6.3.1.2)
Operon nifR3-ntrB-ntrC-ntrY-ntrX
  Sites: TGCTTAAAATTTAGGCA at -165 (score 5.2); CGCACAAGGATTAGGCA at -72 (score 4.7)
  nifR3 (MED193_04621): Predicted oxidoreductase, FAD binding
  ntrB (MED193_04616): Nitrogen regulation protein NR(II) (EC 2.7.3.-)
  ntrC (MED193_04611): Nitrogen regulation protein NR(I), Fis family
  ntrY (MED193_04606): Nitrogen regulation protein NtrY, sensor kinase (EC 2.7.3.-)
  ntrX (MED193_04601): Nitrogen assimilation transcriptional regulator NtrX, Fis family
Operon ureD-ureA-ureB-ureC-ureE-ureF-ureG
  Site: TGCCCAAAAGTTACGCA at -83 (score 4.2)
  ureD (MED193_07968): Urease accessory protein, UreD
  ureA (MED193_07973): Urease, gamma subunit (EC 3.5.1.5)
  ureB (MED193_07983): Urease, beta subunit (EC 3.5.1.5)
  ureC (MED193_07988): Urease, alpha subunit (EC 3.5.1.5)
  ureE (MED193_07993): Urease accessory protein, UreE
  ureF (MED193_07998): Urease accessory protein, UreF
  ureG (MED193_08003): Urease accessory protein, UreG
Operon nasT-nrtA2
  Site: AGCCTAAAAATTGAGCA at -91 (score 4.6)
  nasT (MED193_14852): Nitrogen assimilation attenuator protein NasT
  nrtA2 (MED193_14847): Nitrate ABC transporter, substrate-binding component
Operon glnK-amtB
  Site: CGCCTAATTTCTGGGCG at -188 (score 4.3)
  glnK (MED193_15832): Nitrogen regulatory protein P-II
  amtB (MED193_15827): Ammonium transporter
